# quinol---cytochrome-c reductase
EC 7.1.1.8
Class: Translocases > Catalysing the translocation of protons > Linked to oxidoreductase reactions
Systematic name: quinol:ferricytochrome-c oxidoreductase
Also called: ubiquinol---cytochrome-c reductase; coenzyme Q-cytochrome c reductase; dihydrocoenzyme Q-cytochrome c reductase; reduced ubiquinone-cytochrome c reductase; complex III (mitochondrial electron transport); ubiquinone-cytochrome c reductase; ubiquinol-cytochrome c oxidoreductase; reduced coenzyme Q-cytochrome c reductase; ubiquinone-cytochrome c oxidoreductase; reduced ubiquinone-cytochrome c oxidoreductase; mitochondrial electron transport complex III; ubiquinol-cytochrome c-2 oxidoreductase; ubiquinone-cytochrome b-c1 oxidoreductase; ubiquinol-cytochrome c2 reductase; ubiquinol-cytochrome c1 oxidoreductase; CoQH2-cytochrome c oxidoreductase; ubihydroquinol:cytochrome c oxidoreductase; coenzyme QH2-cytochrome c reductase; QH2:cytochrome c oxidoreductase; ubiquinol:ferricytochrome-c oxidoreductase

[Reaction]
quinol + 2 ferricytochrome c = quinone + 2 ferrocytochrome c + 2 H+[side 2]

[Reactions in KEGG]
Ubiquinol + 2 Ferricytochrome c <=> Ubiquinone + 2 Ferrocytochrome c + 2 H+ (R02161)
Hydroquinone + 2 Ferricytochrome c <=> Quinone + 2 Ferrocytochrome c + 2 H+ (R13224)

[Substrates]
quinol; ferricytochrome c

[Products]
quinone; ferrocytochrome c; H+

[Pathways]
Oxidative phosphorylation (map00190)
Metabolic pathways (map01100)

[Comment]
The enzyme, often referred to as the cytochrome bc1 complex or complex III, is the third complex in the electron transport chain. It is present in the mitochondria of all aerobic eukaryotes and in the inner membranes of most bacteria. The mammalian enzyme contains cytochromes b-562, b-566 and c1, and a 2-iron ferredoxin. Depending on the organism and physiological conditions, the enzyme extrudes either two or four protons from the cytoplasmic to the non-cytoplasmic compartment [cf. EC 7.1.1.2, NADH:ubiquinone reductase (H+-translocating)].

[Orthologs]
quinol---cytochrome c reductase iron-sulfur subunit (qcrA, K03890)
ubiquinol-cytochrome c reductase iron-sulfur subunit (UQCRFS1, RIP1, K00411): human UQCRFS1; budding yeast RIP1; Arabidopsis AT5G13430, AT5G13440
quinol---cytochrome-c reductase cytochrome b subunit (qcrB, K03891)
quinol---cytochrome c reductase iron-sulfur subunit, bacillus type (qcrA, K03886)
quinol---cytochrome c reductase cytochrome c subunit, bacillus type (qcrC, K03888)
quinol---cytochrome c reductase cytochrome b subunit, bacillus type (qcrB, K03887)
quinol---cytochrome-c reductase cytochrome c subunit (qcrC, K03889)

[History]
EC 7.1.1.8 created 1978 as EC 1.10.2.2, modified 2013, transferred 2018 to EC 7.1.1.8

[References]
Marres CM and Slater EC. Polypeptide composition of purified QH2:cytochrome c oxidoreductase from beef-heart mitochondria. Biochim Biophys Acta 462:531-48 (1977) PMID:597492
Rieske JS. Composition, structure, and function of complex III of the respiratory chain. Biochim Biophys Acta 456:195-247 (1976) PMID:788795
Wikstrom M et al. Proton-translocating cytochrome complexes. Annu Rev Biochem 50:623-55 (1981) PMID:6267990
Sone N et al. Bacillus stearothermophilus qcr operon encoding rieske FeS protein, cytochrome b6, and a novel-type cytochrome c1 of quinol-cytochrome c reductase. J Biol Chem 271:12457-62 (1996) PMID:8647852
Yu J and Le Brun NE. Studies of the cytochrome subunits of menaquinone:cytochrome c reductase (bc complex) of Bacillus subtilis. Evidence for the covalent attachment of heme to the cytochrome b subunit. J Biol Chem 273:8860-6 (1998) PMID:9535866
Elbehti A et al. Redox components of cytochrome bc-type enzymes in acidophilic prokaryotes. I. Characterization of the cytochrome bc1-type complex of the acidophilic ferrous ion-oxidizing bacterium Thiobacillus ferrooxidans. J Biol Chem 274:16760-5 (1999) PMID:10358017
